Organism: Homo sapiens

Complexes listed under this subunit:
TAP complex: TAPBP, TAP1, TAP2, [this subunit] [Compleat; PMID 17947644, 15518576, 11133832]

Subunit: ABCB9